TGFB3-mediated signaling pathway (Human)
GO-CAM causal activity model. Organism: Homo sapiens.
Gene products: SMAD2, TGFB3, TGFBR1, TGFBR2

Activities in causal order:
1. cytokine activity, enabled by TGFB3 [GO_REF:0000033]
   input: TGFBR2 [PMID 16300789]
   occurs in: extracellular region [GO_REF:0000033]
   part of: transforming growth factor beta receptor signaling pathway [PMID 11157754]
   directly positively regulates (+) step 2 (TGFBR2 transforming growth factor beta receptor activity, type II) [GO_REF:0000033]

2. transforming growth factor beta receptor activity, type II, enabled by TGFBR2 [PMID 7774578]
   input: TGFBR1 [PMID 7774578]
   occurs in: plasma membrane [PMID 25893292]
   part of: transforming growth factor beta receptor signaling pathway [PMID 12015308]
   directly positively regulates (+) step 3 (TGFBR1 transforming growth factor beta receptor activity, type I) [PMID 8635485]

3. transforming growth factor beta receptor activity, type I, enabled by TGFBR1 [PMID 8752209]
   input: SMAD2 [PMID 9346908]
   occurs in: plasma membrane [PMID 21791611]
   part of: transforming growth factor beta receptor signaling pathway [PMID 11157754]
   directly positively regulates (+) step 4 (SMAD2 DNA-binding transcription factor activity) [PMID 8752209]

4. DNA-binding transcription factor activity, enabled by SMAD2 [PMID 17438144]
   occurs in: nucleus [PMID 16751101]
   part of: transforming growth factor beta receptor signaling pathway [PMID 18548003]